Olfr473 (MGI:MGI:3030307)
Organism: Mus musculus
Type: Gene Ontology causal activity model

Annotated activities:
- Or5p53 acts causally upstream of or within G protein-coupled receptor signaling pathway [PMID 14611657]
- Or5p53 acts causally upstream of or within sensory perception of smell [PMID 14611657]
- Or5p53 has olfactory receptor activity [PMID 14611657]
Other statements:
- Or5p53 (located in membrane) [PMID 14611657]